Relations of Homo sapiens L-methionine S-oxide in HumanCyc, through Pathway Commons
Pathway Commons derived these pairs by rule from the database's reactions. Any PMIDs belong to those reactions, and may not test the pair.

L-methionine S-oxide is produced from L-methionine zwitterion; hydrogen peroxide.